# Chorismate + Ammonia <=> 4-Amino-4-deoxychorismate + H2O
KEGG reaction R05552

Equation:
Chorismate + Ammonia <=> 4-Amino-4-deoxychorismate + H2O

Compounds:
* H2O (C00001, H2O)
* Ammonia (C00014, NH3)
* Chorismate (C00251, C10H10O6)
* 4-Amino-4-deoxychorismate (C11355, C10H11NO5)

Enzymes:
* 6.3.5.9 hydrogenobyrinic acid a,c-diamide synthase (glutamine-hydrolysing) (EC 2.6.1.85)

Comment:
* PabB
* a part of two-step reaction (see R01716, R00256+R05552)
